# Dyrk2 (dual-specificity tyrosine phosphorylation regulated kinase 2)

Organism: Mus musculus
Source: PhosphoSitePlus kinase-substrate dataset
Notation: residue and position, then seven residues on each side, with modifiable residues in lower case

Substrates (2):
- Gli2 (GLI-Kruppel family member GLI2): S385 AEGLRPAsPLGLTQE (in vitro, human kinase); S1011 NLtRNAYsPRPPSIN (in vitro, human kinase)
- Ndel1 (nudE neurodevelopment protein 1 like 1): S336 LGSsRPSsAPGMLPL (in vitro); S336 LGSsRPSsAPGMLPL (in vivo, human kinase)
